Curated chemical-gene interactions, Comparative Toxicogenomics Database
Organism: Homo sapiens

The compound results in increased activity of protein:
- NR1I3 (PMID 28927721)

Compound: 1,3-diphenylpropane (MeSH C014513)
